Organism: Homo sapiens
Source: PanglaoDB, cell type

Members (25):
- AGRP, CACNA1D, CHGA, DOC2B, GJD2, IGF2, NCS1, NPY, NTRK1, P2RY1, PIK3C2A, PLAT, PLD1, PLD2, PNMT, RAPGEF2, SERPINE1, SLC12A2, SLC18A1, SLC18A2, SLC26A4, SNAP25, SNAPIN, STX1A, UNC13A

Category: Chromaffin cells